Ortholog: carnitine operon protein CaiE
KEGG ortholog K08279
Symbol: caiE

Genes in model organisms
- Escherichia coli K-12 MG1655: caiE
